RNF214 (ring finger protein 214)
Homo sapiens, UbiBrowser, known E3 ligase substrates

E3 family: RING

Substrates (1):
- TEAD2 (TEA domain transcription factor 2): RNF214 promotes the K27 polyubiquitylation of TEAD2; PMID 38862474
